daurichromenate biosynthesis

Organisms with evidence: Armillaria mellea, Rhododendron dauricum
Source: MetaCyc
The source copy stores no step order; order and directions below are inferred from shared metabolites.

Identifier: PWY-8084
Synonyms: daurichromenic acid biosynthesis
Pathway class: Hemiterpene Biosynthesis
Expected taxonomic range: Rhododendron

Reaction steps:
1. acetyl-CoA + 3 malonyl-CoA + H2O + 2 H+ => orsellinate + 4 coenzyme A + 3 CO2 + H2O (EC 2.3.1.M46; RXN-18836)
   enzyme: orsellinate synthase [Armillaria mellea], encoded by armB (I3ZNU9)
2. orsellinate + (2E,6E)-farnesyl diphosphate => grifolate + diphosphate (EC 2.5.1.-; RXN-20901)
   enzyme: orsellinic acid 3-farnesyltransferase [Rhododendron dauricum], encoded by RdPT1 (A0A348BF02)
3. grifolate + oxygen => hydrogen peroxide + daurichromenate (EC 1.17.3.M1; RXN-20875)
   enzyme: grifolate oxidase, gene not recorded; cofactors: FAD
   enzyme: grifolic acid oxidocyclase [Rhododendron dauricum], encoded by FADOX1

Genes (3): armB, RdPT1, FADOX1
